TPTE
Organism: Homo sapiens
Identifier: P56180
Protein name: Putative tyrosine-protein phosphatase TPTE

Regulation collected from pathway and interaction resources:
- GATA3 (Trans-acting T-cell-specific transcription factor GATA-3) induces transcription of TPTE [HTRI, HTRIdb, DoRothEA confidence D; PMID 19559773]

Intercellular roles and location: intracellular, transmembrane